# tyramine receptor
KEGG ortholog K22791
Symbol: TyrR

Genes in model organisms:
  Drosophila melanogaster (fruit fly): TyrRII, TyrR
